Pathway figure: Natural compounds act on the key nodes of the PINK1/Parkin signalling pathway
Paper: Mitophagy as a therapeutic target for exercise-induced fatigue: modulation by natural compounds and mechanistic insights. Miao Yu, et al. Front Physiol. 2025;16(NA). PMC12615170, F1
Possible Homo sapiens genes, matched automatically to the figure's text: TBK1, OPTN, PINK1

Caption: Natural compounds act on the key nodes of the PINK1/Parkin signalling pathway. Sulforaphane: Inhibition of mRNA and protein expression of PINK1 and Parkin; inhibition of PINK1/Parkin-dependent mitochondrial ubiquitination; downregulation of p62 protein levels. Rhodiola crenulate oral liquid: Inhibition of mRNA and protein expression of PINK1 and Parkin; inhibition of PINK1/Parkin-dependent mitochondrial ubiquitination; downregulation of LC3-II/LC3-I ratio and p62 protein levels. Ginseng compound formula: Inhibit the mRNA expression of PINK1 and Parkin. Astragalus Shengmai Decoction: Inhibit the protein expression of PINK1 and Parkin. Maitake polysaccharides:Promote the protein expression of PINK1 and Parkin. This figure was created by Figdraw (www.figdraw.com)
